# Lipids (part 5 of 6)
KEGG BRITE hierarchy br08002

[PR Prenol lipids]
    C08586 delta-Carotene
    C16276 epsilon-Carotene
    C05435 gamma-Carotene
    C05434 beta-Zeacarotene
    C20484 9-cis-beta-Carotene
    C08587 beta-Carotene 5,6-epoxide
    C20331 beta-Carotene-15,15'-epoxide
    C08590 Zeinoxanthin
    C14146 alpha-Zeacarotene
    C15857 9,9'-Di-cis-zeta-carotene
    C19764 9,15,9'-tricis-zeta-Carotene
    C15859 1'-Hydroxy-gamma-carotene
    C15861 1'-Hydroxy-gamma-carotene glucoside
    C15864 1'-Hydroxy-gamma-carotene glucoside ester
    C15907 1',2'-Dihydro-gamma-carotene
    C16291 7,8-Dihydro-beta-carotene
    C06098 Zeaxanthin
    C21836 meso-Zeaxanthin
    C08609 Physalien
    C15956 Thermozeaxanthin-13
    C15957 Thermozeaxanthin-15
    C15958 Thermozeaxanthin-17
    C15959 Thermobiszeaxanthin-13-13
    C15963 Thermobiszeaxanthin-13-15
    C15964 Thermobiszeaxanthin-15-15
    C15968 Adonixanthin
    C15969 Zeaxanthin diglucoside
    C15983 Thermozeaxanthin
    C15984 Thermobiszeaxanthin
    C08580 Astaxanthin
    C16486 Astaxanthin diester
    C08593 Eschscholtzxanthin
    C08610 Rhodoxanthin
    C08601 Lutein
    C08602 Lutein 5,6-epoxide
    C08585 Capsorubin
    C07599 Alloxanthine
    C08592 Echinenone
    C15965 3'-Hydroxyechinenone
    C15966 3-Hydroxyechinenone
    C08606 Neoxanthin
    C13431 9'-cis-Neoxanthin
    C19920 Diatoxanthin
    C05414 Phytofluene
    C19765 15,9'-dicis-Phytofluene
    C05431 Neurosporene
    C15867 3,4-Dehydrolycopene
    C08613 Torulene
    C15860 1'-Hydroxytorulene
    C15967 Phoenicoxanthin
    C16284 Nostoxanthin
    C15892 Chloroxanthin
    C19795 Rhodopin
    C15874 3,4-Dehydrorhodopin
    C16270 Rhodopinal
    C16271 Rhodopinal glucoside
    C15900 Spheroidene
    C15898 Demethylspheroidene
    C15903 Spheroidenone
    C15905 Hydroxyspheroidenone
    C15881 Spirilloxanthin
    C15943 Isorenieratene
    C16340 beta-Isorenieratene
    C16282 Caloxanthin
    C15877 Anhydrorhodovibrin
    C15886 3,4-Dihydroanhydrorhodovibrin
    C15878 Rhodovibrin
    C15879 Hydroxyspirilloxanthin
    C15887 3',4'-Dihydrorhodovibrin
    C15888 3,4,3',4'-Tetrahydrospirilloxanthin
    C15895 3,4-Dihydrospheroidene
    C15902 Hydroxyspheroidene
    C15884 2-Ketospirilloxanthin
    C15885 2,2'-Diketospirilloxanthin
    C15908 Chlorobactene
    C15910 1',2'-Dihydrochlorobactene
    C15911 Hydroxychlorobactene
    C15914 Hydroxychlorobactene glucoside
    C15917 Hydroxychlorobactene glucoside ester
    C16347 Deinoxanthin
    C15919 Myxol
    C15933 Deoxymyxol
    C15932 4-Hydroxymyxol
    C15928 4-Ketomyxol
    C15940 (2'S)-Deoxymyxol 2'-alpha-L-fucoside
    C15941 (3R,2'S)-Myxol 2'-alpha-L-fucoside
    C15935 (2'S)-Deoxymyxol 2'-(2,4-di-O-methyl-alpha-L-fucoside)
    C15937 (3R,2'S)-Myxol 2'-(2,4-di-O-methyl-alpha-L-fucoside)
    C15942 (3S,2'S)-4-Ketomyxol 2'-alpha-L-fucoside
    C16274 (2S,2'S)-Oscillol
    C16275 (2S,2'S)-Oscillol 2,2'-di(alpha-L-fucoside)
    C08607 Neurosporaxanthin
    C08582 Bixin
    C08608 Norbixin
    C03427 Prephytoene diphosphate
    C04146 all-trans-Octaprenyl diphosphate
    C17437 di-trans,poly-cis-Octaprenyl diphosphate
    C05413 Phytoene
    C05421 cis-Phytoene
    C05432 Lycopene
    C15858 7,9,7',9'-Tetra-cis-lycopene
    C19894 1,1'-Dihydroxylycopene
    C08579 Antheraxanthin
    C08583 Canthaxanthin
    C08584 Capsanthin
    C15981 alpha-Cryptoxanthin
    C08591 beta-Cryptoxanthin
    C08594 Flavoxanthin
    C08596 Fucoxanthin
    C08599 Lactucaxanthin
    C08603 Lycoxanthin
    C08605 Citroxanthin
    C08611 Rubixanthin
    C08614 Violaxanthin
    C13433 9-cis-Violaxanthin
    C06734 14'-apo-beta-Carotenal
    C06733 8'-apo-beta-Carotenol
    C14044 C25-Allenic-apo-aldehyde
    C14045 C25-Epoxy-apo-aldehyde
    C16277 R.g.-Keto I
    C16278 R.g.-Keto III
    C16280 Okenone
    C16279 Thiothece-474
  PR0108 Polyterpenes
    C22056 Nonaflavuxanthin
    C22057 Flavuxanthin
    C22060 Dihydrobisanhydrobacterioruberin
    C22347 Bisanhydrobacterioruberin
    C22348 Monoanhydrobacterioruberin
    C22349 Bacterioruberin
  PR0109 Retinoids
    C00473 Retinol
    C16682 9-cis-Retinol
    C00899 11-cis-Retinol
    C19962 13-cis-Retinol
    C21797 all-trans-3,4-Didehydroretinol
    C15492 all-trans-13,14-Dihydroretinol
    C16683 4-Oxoretinol
    C00376 Retinal
    C05918 all-trans-Dehydroretinal
    C16681 9-cis-Retinal
    C02110 11-cis-Retinal
    C05919 11-cis-Dehydroretinal
    C18196 (3R)-all-trans-3-Hydroxyretinal
    C20429 (3S)-all-trans-3-Hydroxyretinal
    C18195 (3R)-11-cis-3-Hydroxyretinal
    C20428 (3S)-11-cis-3-Hydroxyretinal
    C00777 Retinoate
    C15493 9-cis-Retinoic acid
    C07058 13-cis-Retinoic acid
    C16678 all-trans-4-Oxoretinoic acid
    C16677 all-trans-4-Hydroxyretinoic acid
    C16679 all-trans-18-Hydroxyretinoic acid
    C16680 all-trans-5,6-Epoxyretinoic acid
    C02075 Retinyl ester
    C04680 Retinyl-ester-(cellular-retinol-binding-protein)
    C13081 Retinyl acetate
    C02588 Retinyl palmitate
    C03455 11-cis-Retinyl palmitate
    C11061 all-trans-Retinoyl-beta-glucuronide
PR02 Quinones and hydroquinones
  PR0201 Ubiquinones
    C00399 Ubiquinone
    C17568 Ubiquinone-6
    C17569 Ubiquinone-8
    C01967 Ubiquinone-9
    C03226 3-Demethylubiquinone-9
    C11378 Ubiquinone-10
    C00390 Ubiquinol
    C21860 3-Demethylubiquinol
    C16693 Plastoquinol
    C02185 Plastoquinol-1
    C16695 Plastoquinol-9
    C00828 Menaquinone
    C22027 8-Methylmenaquinone
    C22028 2-Demethyl-8-methylmenaquinone
    C20265 2,3-Epoxymenaquinone
    C21526 Menaquinone-9
    C21527 beta-Dihydromenaquinone-9
    C21885 omega-Hydroxy-beta-dihydromenaquinone-9
    C22399 omega-Sulfo-beta-dihydromenaquinone-9
    C05802 2-Hexaprenyl-6-methoxyphenol
    C05200 3-Hexaprenyl-4,5-dihydroxybenzoate
    C05313 3-Hexaprenyl-4-hydroxy-5-methoxybenzoate
    C13425 3-Hexaprenyl-4-hydroxybenzoate
  PR0202 Vitamin E
    C02477 alpha-Tocopherol
    C14152 beta-Tocopherol
    C14151 delta-Tocopherol
    C02483 gamma-Tocopherol
    C14153 alpha-Tocotrienol
    C14154 beta-Tocotrienol
    C14156 delta-Tocotrienol
    C14155 gamma-Tocotrienol
  PR0203 Vitamin K
    C00828 Menaquinone (Vitamin K2)
    C02059 Phylloquinone (Vitamin K1)
    C05377 Menadione (Vitamin K3)
    C07126 Menadiol
    C20265 2,3-Epoxymenaquinone
    C05818 2-Demethylmenaquinone
    C05849 Vitamin K epoxide
    C13309 2-Demethylphylloquinone
    C02785 3-Hydroxy-vitamin K
    C02793 2-Hydroxy-vitamin K
    C03313 Phylloquinol
PR03 Polyprenols
  PR0301 Bactoprenols
    C01968 Undecaprenol
    C17558 di-trans,poly-cis-Undecaprenol
  PR0302 Bactoprenol monophosphates
    C00348 all-trans-Undecaprenyl phosphate
    C17556 di-trans,poly-cis-Undecaprenyl phosphate
    C20420 tritrans,heptacis-Undecaprenyl phosphate
    C02970 Decaprenol phosphate
    C04403 beta-D-Glucosyl-1-phosphoundecaprenol
    C15542 D-Mannosyl-1-phosphoundecaprenol
    C16156 Undecaprenyl phosphate alpha-L-Ara4FN
    C16157 Undecaprenyl phosphate alpha-L-Ara4N
    C04150 beta-D-Mannosylphosphodecaprenol
    C20368 trans,octacis-Decaprenylphospho-beta-D-ribofuranose
    C20370 trans,octacis-Decaprenylphospho-beta-D-arabinofuranose
    C20369 trans,octacis-Decaprenylphospho-beta-D-erythro-pentofuranosid-2-ulose
  PR0303 Bactoprenol diphosphates
    C01230 all-trans-Hexaprenyl diphosphate
    C04216 all-trans-Heptaprenyl diphosphate
    C17436 di-trans,poly-cis-Heptaprenyl diphosphate
    C04145 all-trans-Nonaprenyl diphosphate
    C17438 di-trans,poly-cis-Nonaprenyl diphosphate
    C17432 all-trans-Decaprenyl diphosphate
    C04509 di-trans,poly-cis-Decaprenyl diphosphate
    C18321 trans,octacis-Decaprenyl diphosphate
    C04574 di-trans,poly-cis-Undecaprenyl diphosphate
    C19852 tritrans,heptacis-Undecaprenyl diphosphate
    C20390 N-Acetyl-alpha-D-glucosaminyl-diphospho-trans,octacis-decaprenol
    C19772 alpha-D-Glucopyranosyl-diphospho-ditrans,octacis-undecaprenol
    C01289 N-Acetyl-D-glucosaminyldiphosphoundecaprenol
    C04507 alpha-D-Galactosyl-diphosphoundecaprenol
    C20620 N-Acetyl-alpha-D-galactosaminyl-diphospho-ditrans,octacis-undecaprenol
    C20421 N,N'-Diacetyl-alpha-D-bacillosaminyldiphospho-tritrans,heptacis-undecaprenol
    C20416 alpha-L-Rhamnopyranosyl-(1->3)-N-acetyl-alpha-D-glucosaminyl-diphospho-trans,octacis-decaprenol
    C04830 beta-D-Glucosyl-1,4-N-acetyl-D-glucosaminyldiphosphoundecaprenol
    C20497 N-Acetyl-beta-D-mannosaminuronosyl-(1->4)-N-acetyl-alpha-D-glucosaminyl-diphospho-ditrans,octacis-undecaprenol
    C17959 alpha-L-Rhamnosyl-(1->3)-alpha-D-galactosyl-diphosphoundecaprenol
    C20621 alpha-D-GalNAc-(1->3)-alpha-D-GalNAc-diphospho-ditrans,octacis-undecaprenol
    C19856 D-Glc-beta-(1->4)-Glc-alpha-1-diphospho-ditrans,octacis-undecaprenol
    C20427 N-Acetyl-D-galactosaminyl-alpha-(1->3)-N,N'-diacetyl-alpha-D-bacillosaminyldiphospho-tritrans,heptacis-undecaprenol
    C20617 beta-D-Gal-(1->3)-alpha-D-GlcNAc-diphospho-ditrans,octacis-undecaprenol
    C21493 alpha-D-Gal-(1->3)-alpha-D-GlcNAc-diphospho-ditrans,octacis-undecaprenol
    C20618 beta-D-Gal-(1->4)-alpha-D-GlcNAc-diphospho-ditrans,octacis-undecaprenol
    C20619 beta-D-Glc-(1->3)-alpha-D-GlcNAc-diphospho-ditrans,octacis-undecaprenol
    C21780 alpha-D-Mannosyl-(1->3)-N-acetyl-alpha-D-glucosaminyl-diphospho-ditrans,octacis-undecaprenol
    C04881 N-Acetyl-beta-D-mannosaminyl-1,4-N-acetyl-D-glucosaminyldiphosphoundecaprenol
    C21464 4-O-[(2R)-1-Glycerophospho]-N-acetyl-beta-D-mannosaminyl-(1->4)-N-acetyl-alpha-D-glucosaminyl-diphospho-ditrans,octacis-undecaprenol
    C04724 alpha-D-Mannosyl-(1->4)-alpha-L-rhamnosyl-(1->3)-alpha-D-galactosyl-diphosphoundecaprenol
    C20498 4-Acetamido-4,6-dideoxy-alpha-D-galactosyl-(1->4)-N-acetyl-beta-D-mannosaminuronosyl-(1->4)-N-acetyl-alpha-D-glucosaminyl-diphospho-ditrans,octacis-undecaprenol
    C20622 beta-D-Gal-(1->3)-alpha-D-GalNAc-(1->3)-alpha-D-GalNAc-diphospho-ditrans,octacis-undecaprenol
    C19855 D-Man-alpha-(1->3)-D-Glc-beta-(1->4)-D-Glc-alpha-1-diphospho-ditrans,octacis-undecaprenol
    C04808 alpha-D-Abequosyl-(1->3)-alpha-D-mannosyl-(1->4)-alpha-L-rhamnosyl-(1->3)-alpha-D-galactosyl-diphosphoundecaprenol
    C20625 alpha-L-Fuc-(1->2)-beta-D-Gal-(1->3)-alpha-D-GalNAc-(1->3)-alpha-D-GalNAc-diphospho-ditrans,octacis-undecaprenol
    C21781 alpha-D-Mannosyl-(1->3)-alpha-D-mannosyl-(1->3)-alpha-D-mannosyl-(1->3)-N-acetyl-alpha-D-glucosaminyl-diphospho-ditrans,octacis-undecaprenol
    C19854 D-GlcA-beta-(1->2)-D-Man-alpha-(1->3)-D-Glc-beta-(1->4)-D-Glc-alpha-1-diphospho-ditrans,octacis-undecaprenol
    C19857 D-Man-beta-(1->4)-GlcA-beta-(1->2)-D-Man-alpha-(1->3)-D-Glc-beta-(1->4)-D-Glc-alpha-1-diphospho-ditrans,octacis-undecaprenol
    C20626 alpha-D-Gal-(1->3)-(alpha-L-Fuc-(1->2))-beta-D-Gal-(1->3)-alpha-D-GalNAc-(1->3)-alpha-D-GalNAc-diphospho-ditrans,octacis-undecaprenol
    C19870 4,6-CH3(COO-)C-D-Man-beta-(1->4)-D-GlcA-beta-(1->2)-D-Man-alpha-(1->3)-D-Glc-beta-(1->4)-D-Glc-alpha-1-diphospho-ditrans,octacis-undecaprenol
    C04851 MurAc(oyl-L-Ala-D-gamma-Glu-L-Lys-D-Ala-D-Ala)-diphospho-undecaprenol
    C05893 Undecaprenyl-diphospho-N-acetylmuramoyl-(N-acetylglucosamine)-L-alanyl-gamma-D-glutamyl-L-lysyl-D-alanyl-D-alanine
    C05894 Undecaprenyl-diphospho-N-acetylmuramoyl-(N-acetylglucosamine)-L-alanyl-D-isoglutaminyl-L-lysyl-D-alanyl-D-alanine
    C05895 Undecaprenyl-diphospho-N-acetylmuramoyl-(N-acetylglucosamine)-L-alanyl-D-isoglutaminyl-L-lysyl-(glycyl)5-D-alanyl-D-alanine
    C05897 Undecaprenyl-diphospho-N-acetylmuramoyl-L-alanyl-D-glutamyl-meso-2,6-diaminopimeloyl-D-alanyl-D-alanine
    C05898 Undecaprenyl-diphospho-N-acetylmuramoyl-(N-acetylglucosamine)-L-alanyl-D-glutamyl-meso-2,6-diaminopimeloyl-D-alanyl-D-alanine
    C11826 [GlcNAc-(1->4)-Mur2Ac(oyl-L-Ala-g-D-Glu-L-Lys-D-Ala-D-Ala)]n-diphosphoundecaprenol
    C11827 [GlcNAc-(1->4)-Mur2Ac(oyl-L-Ala-g-D-Glu-A2pm-D-Ala-D-Ala)]n-diphosphoundecaprenol
    C17541 Undecaprenyl-diphospho-N-acetylmuramoyl-(N-acetylglucosamine)-L-alanyl-D-isoglutaminyl-L-lysyl-(glycyl)-D-alanyl-D-alanine
    C17542 Undecaprenyl-diphospho-N-acetylmuramoyl-(N-acetylglucosamine)-L-alanyl-D-isoglutaminyl-L-lysyl-(glycyl)3-D-alanyl-D-alanine
    C17549 Undecaprenyl-diphospho-N-acetylmuramoyl-(N-acetylglucosamine)-L-alanyl-gamma-D-glutamyl-L-lysyl-(L-alanyl-L-alanyl)-D-alanyl-D-alanine
    C17550 Undecaprenyl-diphospho-N-acetylmuramoyl-(N-acetylglucosamine)-L-alanyl-gamma-D-glutamyl-L-lysyl-(L-alanyl)-D-alanyl-D-alanine
    C20874 Undecaprenyl-diphospho-N-acetylmuramoyl-(N-acetylglucosamine)-L-alanyl-gamma-D-glutamyl-L-lysyl-D-alanyl-D-serine
    C20875 Undecaprenyl-diphospho-N-acetylmuramoyl-(N-acetylglucosamine)-L-alanyl-gamma-D-glutamyl-L-lysyl-D-alanyl-D-lactate
    C20881 Undecaprenyl-diphospho-N-acetylmuramoyl-(N-acetylglucosamine)-L-alanyl-D-glutamyl-LL-2,6-diaminopimeloyl-D-alanyl-D-Lactate
    C20882 Undecaprenyl-diphospho-N-acetylmuramoyl-(N-acetylglucosamine)-L-alanyl-D-glutamyl-LL-2,6-diaminopimeloyl-(glycyl)-D-alanyl-D-lactate
    C22083 beta-D-GlcNAc-(1->4)-Mur2Ac(oyl-L-Ala-gamma-D-O-P-Glu-L-Lys-D-Ala-D-Ala)-diphospho-ditrans,octacis-undecaprenol
    C20761 alpha-D-Man-(1->2)-alpha-D-Man-(1->2)-[alpha-D-Man-(1->3)-alpha-D-Man-(1->3)-alpha-D-Man-(1->2)-alpha-D-Man-(1->2)]n-alpha-D-Man-(1->3)-alpha-D-Man-(1->3)-alpha-D-Man-(1->3)-alpha-D-GlcNAc-diphospho-ditrans,octacis-undecaprenol
    C20762 3-O-Phospho-alpha-D-Man-(1->2)-alpha-D-Man-(1->2)-[alpha-D-Man-(1->3)-alpha-D-Man-(1->3)-alpha-D-Man-(1->2)-alpha-D-Man-(1->2)]n-alpha-D-Man-(1->3)-alpha-D-Man-(1->3)-alpha-D-Man-(1->3)-alpha-D-GlcNAc-diphospho-ditrans,octacis-undecaprenol
    C20763 3-O-Methylphospho-alpha-D-Man-(1->2)-alpha-D-Man-(1->2)-[alpha-D-Man-(1->3)-alpha-D-Man-(1->3)-alpha-D-Man-(1->2)-alpha-D-Man-(1->2)]n-alpha-D-Man-(1->3)-alpha-D-Man-(1->3)-alpha-D-Man-(1->3)-alpha-D-GlcNAc-diphospho-ditrans,octacis-undecaprenol
    C22229 [alpha-D-Man-(1->3)-alpha-D-Man-(1->3)-alpha-D-Man-(1->2)-alpha-D-Man-(1->2)]n-alpha-D-Man-(1->3)-alpha-D-Man-(1->3)-alpha-D-Man-(1->3)-alpha-D-GlcNAc-diphospho-ditrans,octacis-undecaprenol
  PR0304 Phytoprenols
  PR0305 Phytoprenol monophosphates
  PR0306 Phytoprenol diphosphates
  PR0307 Dolichols
    C00381 Dolichol
    C01884 Acyldolichol
  PR0308 Dolichol monophosphates
    C00110 Dolichyl phosphate
    C01191 Dolichyl D-xylosyl phosphate
    C01246 Dolichyl beta-D-glucosyl phosphate
    C03862 Dolichyl phosphate D-mannose
    C21212 Archaeal dolichyl phosphate
    C22506 Archaeal dolichyl alpha-D-glucosyl phosphate
    C04678 Archaeal dolichyl N-acetyl-alpha-D-glucosaminyl phosphate
    C21902 Archaeal dolichyl beta-D-glucuronosyl-(1->4)-alpha-D-glucosyl phosphate
    C21213 Archaeal dolichyl 3-O-(2,3-diacetamido-2,3-dideoxy-beta-D-glucuronsyl)-N-acetyl-alpha-D-glucosaminyl phosphate
  PR0309 Dolichol diphosphates
    C00621 Dolichyl diphosphate
    C04213 Dolichyl diphosphooligosaccharide
    C04500 N-Acetyl-D-glucosaminyldiphosphodolichol
    C04537 N,N'-Diacetylchitobiosyldiphosphodolichol
    C04615 alpha-D-Mannosylchitobiosyldiphosphodolichol
    C05860 beta-D-Mannosyldiacetylchitobiosyldiphosphodolichol
    C05861 alpha-D-Mannosyl-beta-D-mannosyl-diacetylchitobiosyldiphosphodolichol
    C05864 (alpha-D-Mannosyl)4-beta-D-mannosyl-diacetylchitobiosyldiphosphodolichol
    C05868 (alpha-D-Mannosyl)8-beta-D-mannosyl-diacetylchitobiosyldiphosphodolichol
PR04 Hopanoids
  C06309 Hopan-22-ol
  C06310 Hop-22(29)-ene
  C08627 Hopane-29-acetate
  C21117 Adenosylhopane
  C21118 Ribosylhopane
  C21119 Bacteriohopanetetrol
  C21123 Aminobacteriohopanetriol
  C21121 Bacteriohopanetetrol-glucosamine
  C21120 Bacteriohopanetetrol-acetylglucosamine
  C21122 Bacteriohopanetetrol cyclitol ether
PR00 Other Prenol lipids
  C01048 Polyprenyl phosphate
  C03799 Polyprenylphosphate-glucose
  C05847 all-trans-Polyprenyl diphosphate
  C19853 trans,polycis-Polyprenyl diphosphate
  C05859 ditrans,polycis-Polyprenyl diphosphate
  C04093 poly-cis-Polyprenyl diphosphate
  C05807 2-Polyprenylphenol
  C05808 5-Hydroxy-2-polyprenylphenol
  C05848 4-Hydroxy-3-polyprenylbenzoate
  C06081 Polyprenol

[SL Saccharolipids]
SL01 Acylaminosugars
  SL0101 Monoacylaminosugars
    C03000 N-Acyl-D-glucosamine
    C04136 N-Acyl-D-glucosamine 6-phosphate
    C22409 UDP-3-O-[(3R)-3-hydroxyacyl]-alpha-D-glucosamine
    C06022 UDP-3-O-(3-hydroxytetradecanoyl)-D-glucosamine
    C00043 UDP-N-acetyl-alpha-D-glucosamine
  SL0102 Diacylaminosugars
    C04824 Lipid X
    C22418 UDP-3-O-[(3R)-3-hydroxyacyl]-N-acetyl-alpha-D-glucosamine
    C04738 UDP-3-O-(3-hydroxytetradecanoyl)-N-acetylglucosamine
    C22410 UDP-2-N,3-O-bis[(3R)-3-hydroxyacyl]-alpha-D-glucosamine
    C04652 UDP-2,3-bis(3-hydroxytetradecanoyl)-D-glucosamine
  SL0103 Triacylaminosugars
    C13907 Triacyl lipid A
    C21984 Deacyl-lipid IVA
  SL0104 Tetraacylaminosugars
    C04919 Lipid IV(A)
    C04932 Lipid A disaccharide
    C19884 Lipid IIA
    C21983 Deacyl-lipid IVB
  SL0105 Pentaacylaminosugars
    C21982 Lipid IVB
    C22002 Lipid IIB
  SL0106 Hexaacylaminosugars
    C13908 Diphosphoryl hexaacyl lipid A
  SL0107 Heptaacylaminosugars
    C13909 Diphosphoryl heptaacyl lipid A
SL02 Acylaminosugar glycans
  C06024 KDO-lipid IV(A)
  C06025 KDO2-lipid IV(A)
  C06026 KDO2-lipid A
  C06251 Lauroyl-KDO2-lipid IV(A)
  C19877 4-O-Phospho-alpha-Kdo-(2->6)-lipid IVA
  C22003 (S)-2-Hydroxymyristate-modified lipid A
  C21993 C16-KDO2-lipid A
  C21992 3'-O-Deacylated KDO2-lipid A
  C19890 alpha-Kdo-(2->4)-alpha-Kdo-(2->6)-[4-P-L-Ara4N]-lipid A
  C21173 PEtN-KDO2-lipid A
  C21174 PEtN-KDO2-lipid IV(A)
  C21157 KDO2-lipid A 1-diphosphate
  C21461 KDO2-lipid A 1-(2-aminoethyl diphosphate)
  C21463 KDO2-lipid A 1,4'-bis(2-aminoethyl diphosphate)
  C20933 Palmitoleoyl-KDO2-lipid IV(A)
  C21991 Palmitoleoyl-myristoyl-KDO2-lipid A
  C22068 H. pylori KDO2-lipid IVA
  C21999 Stearoyl-KDO2-lipid IVA
  C21988 H. pylori KDO2-lipid A
  C21994 1-Dephospho-KDO2-lipid A
  C21995 1-PEtN-KDO2-lipid A
  C21996 1-PEtN-KDO-lipid A
  C21997 4'-Dephosphorylated 1-PEtN-KDO-lipid A
  C21998 H. pylori KDO-lipid A
  C21193 Hexa-acyl lipid A in lipopolysaccharide
  C21194 Hepta-acyl lipid A in lipopolysaccharide
  C19875 alpha-Kdo-(2->8)-alpha-Kdo-(2->4)-alpha-Kdo-(2->6)-lipid IVA
  C19876 alpha-Kdo-(2->8)-[alpha-Kdo-(2->4)]-alpha-Kdo-(2->4)-alpha-Kdo-(2->6)-lipid IVA
  C21462 KDO2-lipid A 4'-(2-aminoethyl diphosphate)
  C19883 alpha-Kdo-(2->4)-alpha-Kdo-(2->6)-[4-P-L-Ara4N]-lipid IVA
SL03 Acyltrehaloses
  C04218 alpha,alpha'-Trehalose 6-mycolate
  C21904 Trehalose monomycolate
  C04265 alpha,alpha'-Trehalose 6-palmitate
  C22176 2-O-Sulfo-2'-palmitoyl-alpha,alpha-trehalose
  C22177 2-O-Sulfo-2'-stearoyl-alpha,alpha-trehalose
  C22096 2'-Palmitoyl/stearoyl-2-O-sulfo-alpha,alpha-trehalose
  C04465 alpha,alpha'-Trehalose 6,6'-bismycolate
  C21790 Trehalose dimycolate
  C19190 Trehalose-6,6'-dibehenate
  C22094 3'-(Hydroxy)phthioceranyl-2'-palmitoyl(stearoyl)-2-O-sulfo-alpha,alpha-trehalose
  C22095 3,6,6'-Tris-(hydroxy)phthioceranyl-2-palmitoyl(stearoyl)-2'-sulfo-alpha,alpha-trehalose
SL04 Acyltrehalose glycans
SL05 Other acyl sugars
SL00 Other Saccharolipids

[PK Polyketides]
PK01 Linear polyketides
PK02 Halogenated acetogenins
PK03 Annonaceae acetogenins
  C08545 Squamocin
  C08467 Asimicin
  C08470 Bullatacinone
  C08572 Uvaricin
  C08505 Purpureacin-1
  C20213 Annonacin
  C08484 Epoxymurin-A
PK04 Macrolides and lactone polyketides
  C11993 10-Deoxymethynolide
  C11994 10-Deoxymethymycin
  C11996 Methymycin
  C11995 Neomethymycin
  C20741 Novamethymycin
  C11997 Narbonolide
  C11998 Narbomycin
  C11999 Pikromycin
  C20739 Neopikromycin
  C20740 Novapikromycin
  C03240 6-Deoxyerythronolide B
  C06635 Erythronolide B
  C06630 3-O-alpha-Mycarosylerythronolide B
  C01912 Erythromycin
  C06653 Erythromycin B
  C06616 Erythromycin C
  C06633 Erythromycin D
  C06634 Erythromycin E
  C06912 Clarithromycin
  C08031 Erythromycin estolate
  C12796 Erythromycin ethylsuccinate
  C21595 Erythromycin 2'-acetate
  C11985 Megalomicin A
  C11986 Megalomicin B
  C11987 Megalomicin C1
  C11988 Megalomicin C2
  C11989 8,8a-Deoxyoleandolide
  C11990 Oleandolide
  C11991 L-Olivosyl-oleandolide
  C11992 L-Oleandrosyl-oleandolide
  C01946 Oleandomycin
  C03796 Oleandomycin 2'-O-phosphate
  C12753 Troleandomycin
  C06838 Azithromycin
  C12000 Tylactone
  C12001 5-O-beta-D-Mycaminosyltylactone
  C20760 20-Oxo-5-O-beta-mycaminosyltylactone
  C12002 5-O-beta-D-Mycaminosyltylonolide
  C12003 Demethyllactenocin
  C02400 Demethylmacrocin
  C00744 Macrocin
  C01457 Tylosin
  C01687 Desmycosin
  C12202 Platenolide I
  C12152 Niddamycin
  C01754 Spiramycin
  C12891 Spiramycin II
  C18844 Spiramycin III
  C14064 Leucomycin
  C13103 Leucomycin V
  C14056 Leucomycin A1
  C12662 Leucomycin A3
  C14057 Leucomycin A4
  C14058 Leucomycin A5
  C14059 Leucomycin A6
  C14060 Leucomycin A7
  C14061 Leucomycin A8
  C14062 Leucomycin A9
  C14063 Leucomycin A13
  C15685 Protomycinolide IV
  C18845 Mycinamicin I
  C15680 Mycinamicin II
  C15681 Mycinamicin III
  C18846 Mycinamicin IV
  C18847 Mycinamicin V
  C15682 Mycinamicin VI
  C15683 Mycinamicin VII
  C15684 Mycinamicin VIII
  C18848 Chalcolactone
  C15678 Chalcomycin
  C11977 6,8a-Seco-6,8a-deoxy-5-oxoavermectin ''1a'' aglycone
  C11961 6,8a-Seco-6,8a-deoxy-5-oxoavermectin ''1b'' aglycone
  C11969 6,8a-Seco-6,8a-deoxy-5-oxoavermectin ''2a'' aglycone
  C11953 6,8a-Seco-6,8a-deoxy-5-oxoavermectin ''2b'' aglycone
  C11978 5-Oxoavermectin ''1a'' aglycone
  C11962 5-Oxoavermectin ''1b'' aglycone
  C11970 5-Oxoavermectin ''2a'' aglycone
  C11954 5-Oxoavermectin ''2b'' aglycone
  C11980 Avermectin A1a aglycone
  C11964 Avermectin A1b aglycone
  C11972 Avermectin A2a aglycone
  C11956 Avermectin A2b aglycone
  C11979 Avermectin B1a aglycone
  C11963 Avermectin B1b aglycone
  C11971 Avermectin B2a aglycone
  C11955 Avermectin B2b aglycone
  C11982 Avermectin A1a monosaccharide
  C11966 Avermectin A1b monosaccharide
  C11974 Avermectin A2a monosaccharide
  C11958 Avermectin A2b monosaccharide
  C11981 Avermectin B1a monosaccharide
  C11965 Avermectin B1b monosaccharide
  C11973 Avermectin B2a monosaccharide
  C11957 Avermectin B2b monosaccharide
  C11984 Avermectin A1a
  C11968 Avermectin A1b
  C11976 Avermectin A2a
  C11960 Avermectin A2b
  C11983 Avermectin B1a
  C11967 Avermectin B1b
  C11975 Avermectin B2a
  C11959 Avermectin B2b
  C12151 Mycolactone
  C21275 Mycolactone C
  C21276 Mycolactone D
  C21277 Mycolactone E
  C21278 Mycolactone F
  C09981 Zearalenone
  C14750 alpha-Zearalenol
  C14751 beta-Zearalenol
  C14754 Zearalanone
  C14752 alpha-Zearalanol
  C14753 beta-Zearalanol
  C12153 Epothilone A
  C12154 Epothilone B
  C15694 Epothilone C
  C12039 Epothilone D
  C11300 Soraphen A
  C07909 Sirolimus (Rapamycin)
  C12102 Ascomycin (FK520)
  C01375 Tacrolimus (FK506)
PK05 Ansamycins and related polyketides
  C01848 Rifamycin B
  C01849 Rifamycin O
  C14540 Rifamycin S
  C12247 Rifamycin W
  C14723 Rifamycin Z
  C12044 Rifamycin
  C12176 Proansamycin X
  C12246 Protorifamycin I
  C14721 34a-Deoxy-rifamycin W
  C14722 Rifamycin W-hemiacetal
  C14725 27-O-Demethyl-25-O-desacetylrifamycin SV
  C14727 27-O-Demethylrifamycin SV
  C12177 Proansamitocin
  C20134 19-Chloroproansamitocin
  C20135 20-O-Methyl-19-chloroproansamitocin
  C20136 N-Demethyl-desepoxymaytansinol
  C20137 N-Demethyl-desepoxyansamitocin P-3
  C20138 N-Demethylansamitocin P-3
  C12045 Ansamitocin P3
  C20139 Ansamitocinoside P-3
  C20140 4''-O-Carbamoyl ansamitocinoside P-3
  C10606 Maytansine
  C11222 Geldanamycin
PK06 Polyenes
  C06572 Nystatin
  C12155 Nystatin A1
  C12156 Nystatin A3
  C06573 Amphotericin B
  C08073 Natamycin
  C06690 Candicidin D
  C07909 Sirolimus (Rapamycin)
PK07 Linear tetracyclines
  C06973 Doxycycline
  C07225 Minocycline
  C06571 Chlortetracycline
  C06624 Oxytetracycline
  C06626 4-Dedimethylamine-4-oxo-anhydro-7-Cl-tetracycline
  C06627 4-Dedimethylamino-4-oxo-anhydrotetracycline
  C06654 4-Dedimethyl-6-dehydro-anhydrotetracycline
  C02811 Anhydrotetracycline
  C18296 5a,11a-Dehydrooxytetracycline
  C03206 5a,11a-Dehydrotetracycline
  C12011 DMG-MINO
  C06570 Tetracycline
  C21438 11a-Hydroxyoxytetracycline
  C21391 11a-Hydroxytetracycline
  C21439 11a-Hydroxy-7-chlortetracycline
PK08 Angucyclines
  C18678 UWM6
  C18679 2,3-Dehydro-UWM6
  C12390 Dehydrorabelomycin
  C12402 Rabelomycin
  C18682 11-Deoxylandomycinone
  C18822 Landomycin A
  C18823 Landomycin B
  C18684 Landomycin D
  C18685 Landomycin E
  C18683 Landomycin H
  C18778 Landomycin I
  C18824 Landomycin J
  C12396 Tetrangomycin
  C12397 Tetrangulol
  C12398 8-O-Methyltetrangulol
  C12399 19-Hydroxytetrangulol
  C12400 19-Hydroxy-8-O-methyltetrangulol
  C12401 PD116740
  C18680 Jadomycin A
  C12395 Jadomycin B
  C12391 Kinobscurinone
  C12392 Stealthin C
  C12393 Prekinamycin
  C12394 Kinamycin D
  C12404 Urdamycinone B
  C12410 Urdamycinone F
  C12412 Aquayamycin
  C12413 Urdamycin A
  C12406 Urdamycin B
  C12411 Urdamycin F
  C12414 Urdamycin G
PK09 Polyether antibiotics
  C06693 Monensin A
  C11609 Nigericin
  C15847 X-206
  C22197 Semduramicin
  C15834 Narasin B
  C15690 Salinomycin
  C15689 Aureothin
  C08471 Chalcogran
PK10 Aflatoxins and related substances
  C00961 Sterigmatocystin
  C03683 6-Demethylsterigmatocystin
  C03686 7-O-Methylsterigmatocystin
  C03944 Dihydromethylsterigmatocystin
  C06800 Aflatoxin B1
  C19586 Aflatoxin B1-exo-8,9-epoxide
  C11278 Aflatoxin B1exo-8,9-epoxide-GSH
  C19588 Aflatoxin B1 diol
  C19589 Aflatoxin B1 dialdehyde
  C19595 Aflatoxin B1-endo-8,9-epoxide
  C16753 Aflatoxin B2
  C16755 Aflatoxin G1
  C16754 Aflatoxin G2
  C16756 Aflatoxin M1
  C19594 Aflatoxin-M1-8,9-epoxide
  C19585 Aflatoxin Q1
  C19587 Aflatoxin P1
PK11 Cytochalasins
  C19953 Cytochalasin A
  C19954 Cytochalasin B
PK12 Flavonoids
  PK1201 Anthocyanidins
    C05908 Delphinidin
    C05905 Cyanidin
    C08646 6-Hydroxycyanidin
    C08574 Apigeninidin
    C05904 Pelargonidin
    C08652 Luteolinidin
    C08716 Malvidin
    C08727 Petunidin
    C08726 Peonidin
    C08729 Rosinidin
    C08643 Hirsutidin
    C08595 Capensinidin
    C08575 Aurantinidin
    C08728 Riccionidin A
    C12138 Delphinidin 3-O-glucoside
    C16301 Delphinidin 3-O-(6-O-malonyl-beta-D-glucoside)
    C16367 Delphinidin 3-O-(6-caffeoyl-beta-D-glucoside)
    C16370 Delphinidin 3-(6-p-coumaroyl)glucoside
    C16290 Delphinidin 3-O-3'',6''-O-dimalonylglucoside
    C16312 Delphinidin 3,5-diglucoside
    C20496 Delphinidin 3,7-di-O-beta-D-glucoside
    C20491 Delphinidin 3-O-beta-D-sambubioside
    C16307 Delphinidin 3-O-sophoroside
    C16315 Delphinidin 3-O-rutinoside
    C16351 Delphinidin 3-O-beta-D-glucoside 5-O-(6-coumaroyl-beta-D-glucoside)
    C16304 Delphinidin 3-O-(6''-O-malonyl)-beta-glucoside-3'-O-beta-glucoside
    C16313 Delphinidin 3-glucoside 5-caffoyl-glucoside
    C08653 Malonylawobanin
    C08640 Delphinidin 3,3',5'-tri-O-glucoside
    C16314 Delphinidin 3,5,3'-triglucoside
    C20494 Delphinidin 5-O-beta-D-glucoside 3-O-beta-D-sambubioside
    C16294 Delphinidin-3-(p-coumaroyl)-rutinoside-5-glucoside
    C16354 Delphinidin 3,3'-diglucoside 5-(6-caffeoyl)glucoside
    C08641 Gentiodelphin
    C16302 Ternatin A1
    C16303 Ternatin C5
    C08604 Cyanidin 3-O-glucoside
    C16298 Cyanidin 5-O-glucoside
    C08647 Cyanidin 3-O-galactoside
    C12643 Cyanidin 3-O-(6-O-malonyl-beta-D-glucoside)
    C16289 Cyanidin 3-O-3'',6''-O-dimalonylglucoside
    C12095 Cyanidin 3-O-(6-O-p-coumaroyl)glucoside
    C16369 Cyanidin 3-(6-p-caffeoyl)glucoside
    C08639 Cyanidin 3,5-O-diglucoside
    C20469 Cyanidin 3,7-di-O-beta-D-glucoside
    C19762 Cyanidin 3-O-(2-O-beta-D-glucuronosyl)-beta-D-glucoside
    C20468 Cyanidin 3-O-(beta-D-xylosyl-(1->2)-beta-D-galactoside)
    C08620 Cyanidin 3-O-rutinoside
    C04491 Cyanidin 3-rutinoside chloride
    C08612 Cyanidin 3-O-(6''-glucosyl-2''-xylosylgalactoside)
    C20490 Cyanidin 3-O-beta-D-sambubioside
    C16306 Cyanidin 3-O-sophoroside
    C16373 Cyanidin-3-O-(6''-O-malonyl-2''-O-glucuronyl)glucoside
    C12096 Cyanidin 3-O-(6-O-p-coumaroyl)glucoside-5-O-glucoside
    C16350 Cyanidin 3-O-beta-D-glucoside 5-O-(6-coumaroyl-beta-D-glucoside)
    C16372 Cyanidin 3-glucoside 5-caffeoylglucoside
    C16299 Malonylshisonin
    C08629 Cyanidin 3,5,3'-tri-O-glucoside
    C20493 Cyanidin 5-O-beta-D-glucoside 3-O-beta-D-sambubioside
    C12646 Cyanidin 3-O-rutinoside 5-O-beta-D-glucoside
    C16292 Cyanidin-3-(p-coumaroyl)-rutinoside-5-glucoside
    C20460 Cyanidin 3-O-[6-O-(6-O-4-hydroxycinnamoyl-beta-D-glucosyl)-2-O-beta-D-xylosyl-beta-D-galactoside]
    C12137 Pelargonidin 3-O-glucoside
    C12642 Pelargonidin 3-O-(6-O-malonyl-beta-D-glucoside)
    C16288 Pelargonidin 3-O-3'',6''-O-dimalonylglucoside
    C16368 Pelargonidin 3-(6-p-coumaroyl)glucoside
    C16297 Pelargonidin 3-O-(6-caffeoyl-beta-D-glucoside)
    C08725 Pelargonin
    C20495 Pelargonidin 3,7-di-O-beta-D-glucoside
    C20489 Pelargonidin 3-O-beta-D-sambubioside
    C16305 Pelargonidin 3-O-sophoroside
    C12644 Pelargonidin 3-O-rutinoside
    C16349 Pelargonidin 3-O-beta-D-glucoside 5-O-(6-coumaroyl-beta-D-glucoside)
    C16371 Pelargonidin 3-glucoside 5-caffeoylglucoside
    C12641 4'''-Demalonylsalvianin
    C08723 Monardaein
    C12647 Salvianin
    C20492 Pelargonidin 5-O-beta-D-glucoside 3-O-beta-D-sambubioside
    C12645 Pelargonidin 3-O-rutinoside 5-O-beta-D-glucoside
    C12640 Pelargonidin 3-O-(6-caffeoyl-beta-D-glucoside) 5-O-beta-D-glucoside
    C12140 Malvidin 3-O-glucoside
    C08718 Malvin
    C16296 Malvidin-3-(p-coumaroyl)-rutinoside-5-glucoside
    C12139 Petunidin 3-O-glucoside
    C16295 Petunidin-3-(p-coumaroyl)-rutinoside-5-glucoside
    C12141 Peonidin 3-O-glucoside
    C16293 Peonidin-3-(p-coumaroyl)-rutinoside-5-glucoside
    C08642 Heavenly blue anthocyanin
  PK1202 Flavans, Flavanols and Leucoanthocyanidins
    C12122 Luteoliflavan
    C17590 Catechin
    C06562 (+)-Catechin
    C12127 (+)-Gallocatechin
    C09727 (-)-Epicatechin
    C09728 (+)-Epicatechin
    C12136 (-)-Epigallocatechin
    C09735 Fisetinidol
    C09320 Afzelechin
    C12128 (-)-Epiafzelechin
    C09970 Tephrowatsin A
    C05907 Luteoforol
    C12124 Apiforol
    C16415 5-Deoxyleucopelargonidin
